6alpha-Fluoroprednisolone
KEGG compound C14618
Also called: Fluprednisolone; 6alpha-Fluoro-11beta,17alpha,21-trihydroxypregna-1,4-diene-3,20-dione

[Properties]
- Formula: C21H27FO5
- Exact mass: 378.1843
- Mol weight: 378.43

[Comment]
- Same as: D04227

[Cross-references]
- CAS: 53-34-9
- PubChem: 17395618
- NIKKAJI: J4.143B
